Phosphatidylethanolamine Biosynthesis PE(11M3/11D5) (SMP0030368, PW031250)

Organism: Homo sapiens
Category: Metabolite Pathway / Metabolic

Steps
1. L-Serine + PC(11M3/11D5) => Choline + PS(11M3/11D5); enzyme: Phosphatidylserine synthase 1 (PTDSS1); EC 2.7.8.-
2. PS(11M3/11D5) => PE(11M3/11D5) + Carbon dioxide; enzyme: Phosphatidylserine decarboxylase proenzyme (PISD)
3. Ethanolamine + Adenosine triphosphate => Adenosine diphosphate + Hydrogen Ion + O-Phosphoethanolamine; enzyme: Choline kinase alpha (CHKA); EC 2.7.1.82
4. Cytidine triphosphate + O-Phosphoethanolamine => CDP-Ethanolamine + Pyrophosphate; enzyme: Ethanolamine-phosphate cytidylyltransferase (PCYT2); EC 2.7.7.14
5. CDP-Ethanolamine + DG(11M3/11D5/0:0) => Cytidine monophosphate + PE(11M3/11D5); enzyme: Choline/ethanolaminephosphotransferase 1 (CEPT1)

Linked pathways
Phosphatidylcholine Biosynthesis via PC(11M3/11D5)

Proteins
Phosphatidylserine synthase 1 (PTDSS1, P48651); Phosphatidylserine decarboxylase proenzyme (PISD, Q9UG56); Ethanolamine-phosphate cytidylyltransferase (PCYT2, Q99447); Choline/ethanolaminephosphotransferase 1 (CEPT1, Q9Y6K0); Choline kinase alpha (CHKA, P35790)

Metabolites
Adenosine diphosphate; Adenosine triphosphate; CDP-Ethanolamine; Carbon dioxide; Choline; Cytidine monophosphate; Cytidine triphosphate; DG(11M3/11D5/0:0); Ethanolamine; Hydrogen Ion; L-Serine; O-Phosphoethanolamine; PC(11M3/11D5); PE(11M3/11D5); PS(11M3/11D5); Pyrophosphate

Description
Phosphatidylethanolamines (PE) are a class of phospholipids that incorporate a phosphoric acid headgroup into a diacylglycerol backbone. They are the second most abundant phospholipid in eukaryotic cell membranes, and contrary to phosphatidylcholine, it is concentrated with phosphatidylserine in the cell membrane's inner leaflet. In Homo sapiens, there exist two phosphatidylethanolamine biosynthesis pathways. In the visualization, all enzymes that are dark green in colour are membrane-localized. The first pathway synthesizes phosphatidylethanolamine from ethanolamine via the Kennedy pathway. First, the cytosol-localized enzyme choline/ethanolamine kinase catalyzes the conversion of choline into phosphocholine. Second, choline-phosphate cytidylyltransferase, localized to the endoplasmic reticulum membrane, catalyzes the conversion of phosphocholine to CDP-choline. Last, choline/ethanolaminephosphotransferase catalyzes phosphatidylcholine biosynthesis from CDP-choline. It requires either magnesium or manganese ions as cofactors. Phosphatidylethanolamine is also synthesized from phosphatidylserine at the mitochondrial inner membrane by phosphatidylserine decarboxylase. Phosphatidylserine, itself, is synthesized using a base-exchange reaction with phosphatidylcholine. This reaction is catalyzed by phosphatidylserine synthase which is located in the endoplasmic reticulum membrane.

References
PMID 22791820, PMID 10893425, PMID 19915674, PMID 1618328, PMID 16554811, PMID 15489334, PMID 9083101, PMID 14702039